Relations of Homo sapiens RASSF5 in Comparative Toxicogenomics Database, through Pathway Commons
Pathway Commons computed the links between genes from records about chemicals. Many just mean that two genes share a chemical or a treatment in the cited papers.

RASSF5 controls expression of CTNNB1.
RASSF5 has its expression controlled by MAGI1 [PMID 32198055]; MIR486-1 [PMID 32198055]; NOG [PMID 27188386]; TGFB1 [PMID 30165855].
RASSF5 is affected by 17beta-estradiol [PMID 30165855]; 8-Br-cAMP [PMID 22079614]; CGP 52608 [PMID 28238834]; N-benzyloxycarbonyl-L-leucyl-L-leucyl-L-leucinal [PMID 25217643]; aflatoxin B1 [PMID 27153756]; all-trans-retinoic acid [PMID 21934132, 33167477]; benzo[a]pyrene [PMID 26314263, 27901495, 30157460]; benzo[a]pyrene diol epoxide I [PMID 19150397]; cisplatin [PMID 27392435]; cobalt dichloride [PMID 26314263]; daidzein [PMID 27424125]; daidzein 7-O-beta-D-glucoside [PMID 27424125]; diazinon [PMID 22964155]; dorsomorphin [PMID 27188386]; doxorubicin [PMID 29803840]; entinostat [PMID 27188386]; genistein [PMID 27424125]; genistein 7-O-beta-D-glucoside [PMID 27424125]; glycitein [PMID 27424125]; glycitin [PMID 27424125]; hemin [PMID 32198055]; hydroquinone [PMID 32198055]; methyl methanesulfonate [PMID 23649840]; methylmercury(1+) [PMID 26314263]; nickel atom [PMID 24768652, 25583101].
RASSF5 is affected by ochratoxin A [PMID 26314263]; silicon dioxide [PMID 23806026, 25895662]; sulforaphane [PMID 31838189]; tributylstannane [PMID 26314263]; trichostatin A [PMID 28542535]; triclosan [PMID 30510588]; valproic acid [PMID 23179753, 24383497, 28001369]; zoledronic acid [PMID 20977926].
RASSF5 is in a complex with RORA.